Transferred to 4.3.1.23 and 4.3.1.24 and 4.3.1.25
EC 4.3.1.5
Class: Lyases > Carbon-nitrogen lyases > Ammonia-lyases

## Comment
* Transferred entry: phenylalanine ammonia-lyase. Now divided into EC 4.3.1.23 (tyrosine ammonia-lyase), EC 4.3.1.24 (phenylalanine ammonia-lyase) and EC 4.3.1.25 (phenylalanine/tyrosine ammonia-lyase)

## History
* EC 4.3.1.5 created 1965, deleted 2008
